ryr3 (ZFIN:ZDB-GENE-041001-165)
Organism: Danio rerio
Type: Gene Ontology causal activity model

Annotated activities:
- ryr3 has protein binding; input stac3 [PMID 23736855]